surf1 (ZFIN:ZDB-GENE-041108-2)
GO-CAM causal activity model. Organism: Danio rerio.

Annotated activities:
- surf1 has cytochrome-c oxidase activity [PMID 17761683]
- surf1 acts causally upstream of or within spinal cord motor neuron differentiation [PMID 17761683]
- surf1 acts causally upstream of or within embryonic organ development [PMID 17761683]